Relations of Homo sapiens KLC1 in PhosphoSitePlus, through Pathway Commons

KLC1 has its phosphorylation controlled by PRKAA1 [PMID 18452278, 18669648, 19276368, 19651622, 20071362, 20074060 and 24 more].